Reaction: L-alanine (MNXM1105732) [side 1] + Na(+) (MNXM27) [side 1] + L-citrulline (MNXM732471) [side 2] = L-alanine (MNXM1105732) [side 2] + Na(+) (MNXM27) [side 2] + L-citrulline (MNXM732471) [side 1]
Mass and charge balanced. Transport between compartments.
Compounds:
- L-alanine (MNXM1105732; chebi:57972), C3H7NO2, charge 0, SMILES C[C@H]([NH3+])C(=O)[O-]
- Na(+) (MNXM27; chebi:29101), Na, charge 1, SMILES [Na+]
- L-citrulline (MNXM732471; chebi:57743), C6H13N3O3, charge 0, SMILES NC(=O)NCCC[C@H]([NH3+])C(=O)[O-]

The same reaction in each source database:
- BiGG: L-Alanine [cytosol] + Sodium [cytosol] + L-Citrulline [extracellular] = L-Citrulline [cytosol] + L-Alanine [extracellular] + Sodium [extracellular]

Names: Y+LAT2 Utilized transport

Source identifiers: BiGG r1921
MetaNetX MNXR105833
